Lysmd1: innate immunity interactions
Curated in InnateDB. Organism: Mus musculus.

Stat4 interacts with Lysmd1 (transcriptional regulation; Lysmd1 dna). chromatin immunoprecipitation array, CD4-positive helper T cell, PMID 19710469